A KEGG ortholog group

Reactions catalysed:
- Cellulose + H2O <=> Cellulose + Cellodextrin (R11307)
- Cellodextrin <=> Cellobiose (R11308)

Pathways:
- Starch and sucrose metabolism (map00500)
- Metabolic pathways (map01100)

Functional classification:
- Enzymes > 3. Hydrolases > 3.2  Glycosylases > 3.2.1  Glycosidases, i.e. enzymes that hydrolyse O- and S-glycosyl compounds > 3.2.1.4  this ortholog

Name of this ortholog: cellulase
KEGG ortholog K19357
Symbol: CELB
EC: 3.2.1.4

Cross-references:
- GO: 0008810
- CAZy: GH7

References:
- Bauer S et al. Development and application of a suite of polysaccharide-degrading enzymes for analyzing plant cell walls. Proc Natl Acad Sci U S A 103:11417-22 (2006) doi:10.1073/pnas.0604632103
